One subsystem of Yilmaz2016 - Genome scale metabolic model - Caenorhabditis elegans (iCEL1273) (BioModels MODEL1604210000), a genome-scale metabolic model of Caenorhabditis elegans: 13 reactions and 83 genes.

reaction | equation | compartment | EC | gene rule | PMID
beta-carotene 15,15'-monooxygenase | beta-Carotene + O2 => 2 Retinal | cytosol | - | bcmo-1 | -
retinol: NADP+ oxidoreductase | Retinol + NADP+ <=> Retinal + NADPH + H+ | cytosol | - | (dhrs-4 or dhs-13) or C27D8.4 | -
retinol:NAD+ oxidoreductase | Retinol + NAD+ <=> Retinal + NADH + H+ | cytosol | - | ((adh-5 or Y50D4C.2) or (D2063.1 or adh-1 or sodh-2)) or (dhs-19 or dhs-3) | -
retinol isomerase (9-cis) | Retinol <=> 9-cis-retinol | cytosol | - | unknown gene | -
retinol dehydrogenase (9-cis,NADH) | 9-cis-retinol + NADP+ <=> cis-9-retinal + NADPH + H+ | cytosol | - | (dhrs-4 or dhs-13) or C27D8.4 | -
Palmitoyl-CoA:retinol O-acyltransferase | Palmitoyl-CoA (n-C16:0CoA) + Retinol <=> CoA + Retinyl palminate | cytosol | - | mboa-2 | -
all-trans-retinyl ester acylhydrolase, 11-cis-retinol forming | Retinyl palminate + H2O <=> cis-11-retinol + Hexadecanoate (n-C16:0) + H+ | cytosol | - | bcmo-2 | -
Palmitoyl-CoA:retinol O-acyltransferase (cis) | Palmitoyl-CoA (n-C16:0CoA) + cis-11-retinol <=> CoA + 11-cis-Retinyl palmitate | cytosol | - | mboa-2 | -
UDP-glucuronate-retinol glucuronyltransferase | Retinoate + UDP-D-glucuronate => retinoyl glucuronide + UDP | cytosol | - | C03A7.13 or C55H1.1 or F10D2.12 or F54C1.1 or H10D18.6 or ugt-67 or K04A8.10 or ugt-1 or ugt-10 or ugt-11 or ugt-12 or ugt-13 or ugt-14 or ugt-15 or ugt-16 or ugt-17 or ugt-18 or ugt-19 or ugt-2 or ugt-20 or ugt-21 or ugt-22 or ugt-23 or ugt-24 or ugt-25 or ugt-26 or ugt-27 or ugt-29 or ugt-3 or ugt-30 or ugt-31 or ugt-32 or ugt-33 or ugt-34 or ugt-35 or ugt-36 or ugt-37 or ugt-38 or ugt-39 or ugt-4 or ugt-40 or ugt-41 or ugt-42 or ugt-43 or ugt-44 or ugt-45 or ugt-46 or ugt-47 or ugt-48 or ugt-49 or ugt-5 or ugt-50 or ugt-51 or ugt-52 or ugt-53 or ugt-54 or ugt-55 or ugt-56 or ugt-58 or ugt-59 or ugt-6 or ugt-60 or ugt-61 or ugt-62 or ugt-63 or ugt-64 or ugt-65 or ugt-7 or ugt-8 or ugt-9 | -
Boundary reactions, cytosol, leaves the system: Retinal; cis-9-retinal; Retinyl palminate; 11-cis-Retinyl palmitate.

Subsystem: Retinol metabolism